MNXR113375: (-)-endo-fenchol:NADP+ oxidoreductase

Reaction: (1S,2S,4R)-endo-fenchol (MNXM1371317) + NADP(+) (MNXM5) = fenchone (MNXM164766) + H(+) (MNXM1) + NADPH (MNXM738702)
Mass and charge balanced.
Compounds:
- (1S,2S,4R)-endo-fenchol (MNXM1371317; chebi:15405), C10H18O, charge 0, SMILES CC1(C)[C@@H]2CC[C@@](C)(C2)[C@@H]1O
- NADP(+) (MNXM5; chebi:58349), C21H25N7O17P3, charge -3, SMILES NC(=O)C1=CC=C[N+]([C@@H]2O[C@H](COP(=O)([O-])OP(=O)([O-])OC[C@H]3O[C@@H](N4C=NC5=C4N=CN=C5N)[C@H](OP(=O)([O-])[O-])[C@@H]3O)[C@@H](O)[C@H]2O)=C1
- fenchone (MNXM164766; chebi:4999), C10H16O, charge 0, SMILES CC12CCC(C1)C(C)(C)C2=O
- H(+) (MNXM1; mnx:PROTON), H, charge 1, SMILES [H+]
- NADPH (MNXM738702; chebi:57783), C21H26N7O17P3, charge -4, SMILES NC(=O)C1=CN([C@@H]2O[C@H](COP(=O)([O-])OP(=O)([O-])OC[C@H]3O[C@@H](N4C=NC5=C4N=CN=C5N)[C@H](OP(=O)([O-])[O-])[C@@H]3O)[C@@H](O)[C@H]2O)C=CC1
EC numbers: 1.1.1.322 ((-)-endo-fenchol dehydrogenase)

The same reaction in each source database:
- KEGG R09985 ((-)-endo-fenchol:NADP+ oxidoreductase): (-)-endo-Fenchol + NADP+ <=> (1S,4R)-(+)-Fenchone + NADPH + H+
- ModelSEED rxn16831 ((-)-endo-fenchol:NADP+ oxidoreductase; R09985): NADP + Fenchyl alcohol = NADPH + H+ + Fenchone
